Curated chemical-gene interactions, Comparative Toxicogenomics Database (part 6 of 41)
Organism: Mus musculus

- [fexofenadine co-treated with the compound co-treated with APOE gene mutant form] results in increased expression of NOS3 mRNA (PMID 25020133)
- Folic Acid affects the reaction [[APOE protein affects the susceptibility to the compound] which affects the expression of CCL2 mRNA] (PMID 28475147)
- Folic Acid affects the reaction [[APOE protein affects the susceptibility to the compound] which affects the expression of CCL2 protein] (PMID 28475147)
- Folic Acid affects the reaction [[APOE protein affects the susceptibility to the compound] which affects the expression of DNMT1 mRNA] (PMID 28475147)
- Folic Acid affects the reaction [[APOE protein affects the susceptibility to the compound] which affects the expression of DNMT3A mRNA] (PMID 28475147)
- Folic Acid affects the reaction [[APOE protein affects the susceptibility to the compound] which affects the expression of DNMT3B mRNA] (PMID 28475147)
- Folic Acid affects the reaction [[APOE protein affects the susceptibility to the compound] which affects the expression of VEGFA mRNA] (PMID 28475147)
- Folic Acid affects the reaction [[APOE protein affects the susceptibility to the compound] which affects the expression of VEGFA protein] (PMID 28475147)
- Folic Acid affects the reaction [[APOE protein affects the susceptibility to the compound] which affects the methylation of CCL2 promoter] (PMID 28475147)
- Folic Acid affects the reaction [[APOE protein affects the susceptibility to the compound] which affects the methylation of VEGFA promoter] (PMID 28475147)
- gingerol inhibits the reaction [[APOE protein affects the susceptibility to the compound] which affects the expression of BAX protein] (PMID 37121058)
- gingerol inhibits the reaction [[APOE protein affects the susceptibility to the compound] which affects the expression of BCL2 protein] (PMID 37121058)
- gingerol inhibits the reaction [[APOE protein affects the susceptibility to the compound] which affects the expression of CASP3 protein] (PMID 37121058)
- gingerol inhibits the reaction [[APOE protein affects the susceptibility to the compound] which affects the expression of RELA protein] (PMID 37121058)
- gingerol inhibits the reaction [[APOE protein affects the susceptibility to the compound] which affects the expression of TRP53 protein] (PMID 37121058)
- ginkgolide B inhibits the reaction [[APOE protein affects the susceptibility to the compound] which affects the activity of GPT protein] (PMID 32976958)
- ginkgolide B inhibits the reaction [[APOE protein affects the susceptibility to the compound] which affects the expression of FTH1 protein] (PMID 32976958)
- ginkgolide B inhibits the reaction [[APOE protein affects the susceptibility to the compound] which affects the expression of GPX4 protein] (PMID 32976958)
- ginkgolide B inhibits the reaction [[APOE protein affects the susceptibility to the compound] which affects the expression of HMOX1 protein] (PMID 32976958)
- ginkgolide B inhibits the reaction [[APOE protein affects the susceptibility to the compound] which affects the expression of NFE2L2 protein] (PMID 32976958)
- ginkgolide B inhibits the reaction [[APOE protein affects the susceptibility to the compound] which affects the expression of TFRC protein] (PMID 32976958)
- intybin affects the reaction [[APOE protein affects the susceptibility to the compound] which affects the expression of IL1B mRNA] (PMID 33377310)
- intybin affects the reaction [[APOE protein affects the susceptibility to the compound] which affects the expression of IL1B protein] (PMID 33377310)
- intybin affects the reaction [[APOE protein affects the susceptibility to the compound] which affects the expression of TNF mRNA] (PMID 33377310)
- intybin affects the reaction [[APOE protein affects the susceptibility to the compound] which affects the expression of TNF protein] (PMID 33377310)
- kuwanon G inhibits the reaction [[APOE gene mutant form results in increased susceptibility to the compound] which results in increased expression of and results in increased secretion of IFNG protein] (PMID 29355567)
- kuwanon G inhibits the reaction [[APOE gene mutant form results in increased susceptibility to the compound] which results in increased expression of and results in increased secretion of IL1B protein] (PMID 29355567)
- kuwanon G inhibits the reaction [[APOE gene mutant form results in increased susceptibility to the compound] which results in increased expression of and results in increased secretion of IL6 protein] (PMID 29355567)
- kuwanon G inhibits the reaction [[APOE gene mutant form results in increased susceptibility to the compound] which results in increased expression of and results in increased secretion of TNF protein] (PMID 29355567)
- kuwanon G inhibits the reaction [[APOE gene mutant form results in increased susceptibility to the compound] which results in increased uptake of Lipids] (PMID 29355567)
- N-butyloxycarbonyl-methionyl-aspartyl-glycyl-cysteinyl-glutamyl-leucine inhibits the reaction [[[Air Pollutants results in increased abundance of Particulate Matter] promotes the reaction [APOE protein affects the susceptibility to the compound]] which affects the abundance of Cholesterol] (PMID 34673409)
- N-butyloxycarbonyl-methionyl-aspartyl-glycyl-cysteinyl-glutamyl-leucine inhibits the reaction [[[Air Pollutants results in increased abundance of Particulate Matter] promotes the reaction [APOE protein affects the susceptibility to the compound]] which affects the abundance of Cholesterol, HDL] (PMID 34673409)
- N-butyloxycarbonyl-methionyl-aspartyl-glycyl-cysteinyl-glutamyl-leucine inhibits the reaction [[[Air Pollutants results in increased abundance of Particulate Matter] promotes the reaction [APOE protein affects the susceptibility to the compound]] which affects the abundance of Cholesterol, LDL] (PMID 34673409)
- N-butyloxycarbonyl-methionyl-aspartyl-glycyl-cysteinyl-glutamyl-leucine inhibits the reaction [[[Air Pollutants results in increased abundance of Particulate Matter] promotes the reaction [APOE protein affects the susceptibility to the compound]] which affects the abundance of Lipids] (PMID 34673409)
- N-butyloxycarbonyl-methionyl-aspartyl-glycyl-cysteinyl-glutamyl-leucine inhibits the reaction [[[Air Pollutants results in increased abundance of Particulate Matter] promotes the reaction [APOE protein affects the susceptibility to the compound]] which affects the abundance of Triglycerides] (PMID 34673409)
- N-butyloxycarbonyl-methionyl-aspartyl-glycyl-cysteinyl-glutamyl-leucine inhibits the reaction [[[Air Pollutants results in increased abundance of Particulate Matter] promotes the reaction [APOE protein affects the susceptibility to the compound]] which affects the expression of CCL2 mRNA] (PMID 34673409)
- N-butyloxycarbonyl-methionyl-aspartyl-glycyl-cysteinyl-glutamyl-leucine inhibits the reaction [[[Air Pollutants results in increased abundance of Particulate Matter] promotes the reaction [APOE protein affects the susceptibility to the compound]] which affects the expression of CCL2 protein] (PMID 34673409)
- N-butyloxycarbonyl-methionyl-aspartyl-glycyl-cysteinyl-glutamyl-leucine inhibits the reaction [[[Air Pollutants results in increased abundance of Particulate Matter] promotes the reaction [APOE protein affects the susceptibility to the compound]] which affects the expression of IL6 mRNA] (PMID 34673409)
- N-butyloxycarbonyl-methionyl-aspartyl-glycyl-cysteinyl-glutamyl-leucine inhibits the reaction [[[Air Pollutants results in increased abundance of Particulate Matter] promotes the reaction [APOE protein affects the susceptibility to the compound]] which affects the expression of IL6 protein] (PMID 34673409)
- N-butyloxycarbonyl-methionyl-aspartyl-glycyl-cysteinyl-glutamyl-leucine inhibits the reaction [[[Air Pollutants results in increased abundance of Particulate Matter] promotes the reaction [APOE protein affects the susceptibility to the compound]] which affects the expression of LEP protein] (PMID 34673409)
- N-butyloxycarbonyl-methionyl-aspartyl-glycyl-cysteinyl-glutamyl-leucine inhibits the reaction [[[Air Pollutants results in increased abundance of Particulate Matter] promotes the reaction [APOE protein affects the susceptibility to the compound]] which affects the expression of ROR2 mRNA] (PMID 34673409)
- N-butyloxycarbonyl-methionyl-aspartyl-glycyl-cysteinyl-glutamyl-leucine inhibits the reaction [[[Air Pollutants results in increased abundance of Particulate Matter] promotes the reaction [APOE protein affects the susceptibility to the compound]] which affects the expression of ROR2 protein] (PMID 34673409)
- N-butyloxycarbonyl-methionyl-aspartyl-glycyl-cysteinyl-glutamyl-leucine inhibits the reaction [[[Air Pollutants results in increased abundance of Particulate Matter] promotes the reaction [APOE protein affects the susceptibility to the compound]] which affects the expression of TNF mRNA] (PMID 34673409)
- N-butyloxycarbonyl-methionyl-aspartyl-glycyl-cysteinyl-glutamyl-leucine inhibits the reaction [[[Air Pollutants results in increased abundance of Particulate Matter] promotes the reaction [APOE protein affects the susceptibility to the compound]] which affects the expression of TNF protein] (PMID 34673409)
- N-butyloxycarbonyl-methionyl-aspartyl-glycyl-cysteinyl-glutamyl-leucine inhibits the reaction [[[Air Pollutants results in increased abundance of Particulate Matter] promotes the reaction [APOE protein affects the susceptibility to the compound]] which affects the expression of WNT5A mRNA] (PMID 34673409)
- N-butyloxycarbonyl-methionyl-aspartyl-glycyl-cysteinyl-glutamyl-leucine inhibits the reaction [[[Air Pollutants results in increased abundance of Particulate Matter] promotes the reaction [APOE protein affects the susceptibility to the compound]] which affects the expression of WNT5A protein] (PMID 34673409)
- NR1H4 protein inhibits the reaction [APOE gene mutant form results in increased susceptibility to the compound] (PMID 30996006)
- nuciferine affects the reaction [APOE protein affects the susceptibility to the compound] (PMID 36395561)
- nuciferine affects the reaction [[APOE protein affects the susceptibility to the compound] which affects the expression of CALM4 protein] (PMID 36395561)
- nuciferine affects the reaction [[APOE protein affects the susceptibility to the compound] which affects the expression of MMP12 protein] (PMID 36395561)
- nuciferine affects the reaction [[APOE protein affects the susceptibility to the compound] which affects the expression of PCNA protein] (PMID 36395561)
- propamocarb affects the reaction [[APOE protein affects the susceptibility to the compound] which affects the expression of CD36 protein] (PMID 34426332)
- propamocarb affects the reaction [[APOE protein affects the susceptibility to the compound] which affects the expression of HMGCR mRNA] (PMID 34426332)
- propamocarb affects the reaction [[APOE protein affects the susceptibility to the compound] which affects the expression of HMGCS1 mRNA] (PMID 34426332)
- propamocarb affects the reaction [[APOE protein affects the susceptibility to the compound] which affects the expression of ICAM1 mRNA] (PMID 34426332)
- propamocarb affects the reaction [[APOE protein affects the susceptibility to the compound] which affects the expression of ICAM1 protein] (PMID 34426332)
- propamocarb affects the reaction [[APOE protein affects the susceptibility to the compound] which affects the expression of IFNG mRNA] (PMID 34426332)
- propamocarb affects the reaction [[APOE protein affects the susceptibility to the compound] which affects the expression of IFNG protein] (PMID 34426332)
- propamocarb affects the reaction [[APOE protein affects the susceptibility to the compound] which affects the expression of IL10 mRNA] (PMID 34426332)
- propamocarb affects the reaction [[APOE protein affects the susceptibility to the compound] which affects the expression of IL1A mRNA] (PMID 34426332)
- propamocarb affects the reaction [[APOE protein affects the susceptibility to the compound] which affects the expression of IL1A protein] (PMID 34426332)
- propamocarb affects the reaction [[APOE protein affects the susceptibility to the compound] which affects the expression of IL1B mRNA] (PMID 34426332)
- propamocarb affects the reaction [[APOE protein affects the susceptibility to the compound] which affects the expression of IL1B protein] (PMID 34426332)
- propamocarb affects the reaction [[APOE protein affects the susceptibility to the compound] which affects the expression of IL6 mRNA] (PMID 34426332)
- propamocarb affects the reaction [[APOE protein affects the susceptibility to the compound] which affects the expression of LDLR mRNA] (PMID 34426332)
- propamocarb affects the reaction [[APOE protein affects the susceptibility to the compound] which affects the expression of SCARB1 mRNA] (PMID 34426332)
- propamocarb affects the reaction [[APOE protein affects the susceptibility to the compound] which affects the expression of TNF mRNA] (PMID 34426332)
- propamocarb affects the reaction [[APOE protein affects the susceptibility to the compound] which affects the expression of TNF protein] (PMID 34426332)
- propamocarb affects the reaction [[APOE protein affects the susceptibility to the compound] which affects the expression of VCAM1 mRNA] (PMID 34426332)
- propamocarb affects the reaction [[APOE protein affects the susceptibility to the compound] which affects the expression of VCAM1 protein] (PMID 34426332)
- Quercetin inhibits the reaction [APOE gene mutant form results in increased susceptibility to the compound] (PMID 24017971)
- Raloxifene Hydrochloride affects the reaction [[APOE protein affects the susceptibility to the compound] which affects the expression of CD68 protein] (PMID 32828944)
- Raloxifene Hydrochloride affects the reaction [[APOE protein affects the susceptibility to the compound] which affects the expression of ICAM1 protein] (PMID 32828944)
- Raloxifene Hydrochloride affects the reaction [[APOE protein affects the susceptibility to the compound] which affects the expression of IL6 protein] (PMID 32828944)
- Raloxifene Hydrochloride affects the reaction [[APOE protein affects the susceptibility to the compound] which affects the expression of VCAM1 protein] (PMID 32828944)
- Raloxifene Hydrochloride affects the reaction [[APOE protein affects the susceptibility to the compound] which affects the phosphorylation of STAT3 protein] (PMID 32828944)
- salvianolic acid A affects the reaction [[Streptozocin co-treated with [APOE protein affects the susceptibility to the compound]] affects the expression of CCL2 mRNA] (PMID 39047806)
- salvianolic acid A affects the reaction [[Streptozocin co-treated with [APOE protein affects the susceptibility to the compound]] affects the expression of CD36 mRNA] (PMID 39047806)
- salvianolic acid A affects the reaction [[Streptozocin co-treated with [APOE protein affects the susceptibility to the compound]] affects the expression of CD68 mRNA] (PMID 39047806)
- salvianolic acid A affects the reaction [[Streptozocin co-treated with [APOE protein affects the susceptibility to the compound]] affects the expression of COL3A1 mRNA] (PMID 39047806)
- salvianolic acid A affects the reaction [[Streptozocin co-treated with [APOE protein affects the susceptibility to the compound]] affects the expression of CPT1A protein] (PMID 39047806)
- salvianolic acid A affects the reaction [[Streptozocin co-treated with [APOE protein affects the susceptibility to the compound]] affects the expression of FASN mRNA] (PMID 39047806)
- salvianolic acid A affects the reaction [[Streptozocin co-treated with [APOE protein affects the susceptibility to the compound]] affects the expression of GPT protein] (PMID 39047806)
- salvianolic acid A affects the reaction [[Streptozocin co-treated with [APOE protein affects the susceptibility to the compound]] affects the expression of IGFBP1 mRNA] (PMID 39047806)
- salvianolic acid A affects the reaction [[Streptozocin co-treated with [APOE protein affects the susceptibility to the compound]] affects the expression of IGFBP1 protein] (PMID 39047806)
- salvianolic acid A affects the reaction [[Streptozocin co-treated with [APOE protein affects the susceptibility to the compound]] affects the expression of IL6 mRNA] (PMID 39047806)
- salvianolic acid A affects the reaction [[Streptozocin co-treated with [APOE protein affects the susceptibility to the compound]] affects the expression of LPL mRNA] (PMID 39047806)
- salvianolic acid A affects the reaction [[Streptozocin co-treated with [APOE protein affects the susceptibility to the compound]] affects the expression of LY6C1 mRNA] (PMID 39047806)
- salvianolic acid A affects the reaction [[Streptozocin co-treated with [APOE protein affects the susceptibility to the compound]] affects the expression of LY6G mRNA] (PMID 39047806)
- salvianolic acid A affects the reaction [[Streptozocin co-treated with [APOE protein affects the susceptibility to the compound]] affects the expression of PCK2 protein] (PMID 39047806)
- salvianolic acid A affects the reaction [[Streptozocin co-treated with [APOE protein affects the susceptibility to the compound]] affects the expression of PNPLA2 protein] (PMID 39047806)
- salvianolic acid A affects the reaction [[Streptozocin co-treated with [APOE protein affects the susceptibility to the compound]] affects the expression of PPARA mRNA] (PMID 39047806)
- salvianolic acid A affects the reaction [[Streptozocin co-treated with [APOE protein affects the susceptibility to the compound]] affects the expression of PPARA protein] (PMID 39047806)
- salvianolic acid A affects the reaction [[Streptozocin co-treated with [APOE protein affects the susceptibility to the compound]] affects the expression of SREBF1 mRNA] (PMID 39047806)
- salvianolic acid A affects the reaction [[Streptozocin co-treated with [APOE protein affects the susceptibility to the compound]] affects the expression of TGFB1 mRNA] (PMID 39047806)
- salvianolic acid A affects the reaction [[Streptozocin co-treated with [APOE protein affects the susceptibility to the compound]] affects the expression of TNF mRNA] (PMID 39047806)
- salvianolic acid A affects the reaction [[Streptozocin co-treated with [APOE protein affects the susceptibility to the compound]] affects the phosphorylation of GSK3B protein] (PMID 39047806)
- SRC protein inhibits the reaction [APOE gene mutant form results in increased susceptibility to the compound] (PMID 30996006)
- [Streptozocin co-treated with [APOE protein affects the susceptibility to the compound]] affects the expression of CCL2 mRNA (PMID 39047806)
- [Streptozocin co-treated with [APOE protein affects the susceptibility to the compound]] affects the expression of CD36 mRNA (PMID 39047806)
- [Streptozocin co-treated with [APOE protein affects the susceptibility to the compound]] affects the expression of CD68 mRNA (PMID 39047806)
- [Streptozocin co-treated with [APOE protein affects the susceptibility to the compound]] affects the expression of COL3A1 mRNA (PMID 39047806)
- [Streptozocin co-treated with [APOE protein affects the susceptibility to the compound]] affects the expression of FASN mRNA (PMID 39047806)
- [Streptozocin co-treated with [APOE protein affects the susceptibility to the compound]] affects the expression of GPT protein (PMID 39047806)
- [Streptozocin co-treated with [APOE protein affects the susceptibility to the compound]] affects the expression of HSL mRNA (PMID 39047806)
- [Streptozocin co-treated with [APOE protein affects the susceptibility to the compound]] affects the expression of IGFBP1 mRNA (PMID 39047806)
- [Streptozocin co-treated with [APOE protein affects the susceptibility to the compound]] affects the expression of IGFBP1 protein (PMID 39047806)
- [Streptozocin co-treated with [APOE protein affects the susceptibility to the compound]] affects the expression of IL6 mRNA (PMID 39047806)
- [Streptozocin co-treated with [APOE protein affects the susceptibility to the compound]] affects the expression of LPL mRNA (PMID 39047806)
- [Streptozocin co-treated with [APOE protein affects the susceptibility to the compound]] affects the expression of LY6C1 mRNA (PMID 39047806)
- [Streptozocin co-treated with [APOE protein affects the susceptibility to the compound]] affects the expression of LY6G mRNA (PMID 39047806)
- [Streptozocin co-treated with [APOE protein affects the susceptibility to the compound]] affects the expression of PCK2 protein (PMID 39047806)
- [Streptozocin co-treated with [APOE protein affects the susceptibility to the compound]] affects the expression of PNPLA2 protein (PMID 39047806)
- [Streptozocin co-treated with [APOE protein affects the susceptibility to the compound]] affects the expression of PPARA mRNA (PMID 39047806)
- [Streptozocin co-treated with [APOE protein affects the susceptibility to the compound]] affects the expression of PPARA protein (PMID 39047806)
- [Streptozocin co-treated with [APOE protein affects the susceptibility to the compound]] affects the expression of PPARG mRNA (PMID 39047806)
- [Streptozocin co-treated with [APOE protein affects the susceptibility to the compound]] affects the expression of SREBF1 mRNA (PMID 39047806)
- [Streptozocin co-treated with [APOE protein affects the susceptibility to the compound]] affects the expression of TGFB1 mRNA (PMID 39047806)
- [Streptozocin co-treated with [APOE protein affects the susceptibility to the compound]] affects the expression of TNF mRNA (PMID 39047806)
- [Streptozocin co-treated with [APOE protein affects the susceptibility to the compound]] affects the phosphorylation of GSK3B protein (PMID 39047806)
- T0901317 inhibits the reaction [[APOE gene mutant form results in increased susceptibility to the compound] which results in increased phosphorylation of RELA protein] (PMID 32853627)
- T0901317 promotes the reaction [[APOE gene mutant form results in increased susceptibility to the compound] which results in increased abundance of Cholesterol] (PMID 32853627)
- T0901317 promotes the reaction [[APOE gene mutant form results in increased susceptibility to the compound] which results in increased abundance of Triglycerides] (PMID 32853627)
- Tobacco Smoke Pollution promotes the reaction [APOE protein affects the susceptibility to the compound] (PMID 22659316)
- Vehicle Emissions affects the reaction [APOE gene mutant form affects the susceptibility to the compound] (PMID 19891982)
- [Vehicle Emissions affects the reaction [APOE gene mutant form affects the susceptibility to the compound]] which results in decreased expression of MMP13 mRNA (PMID 19891982)
- [Vehicle Emissions affects the reaction [APOE gene mutant form affects the susceptibility to the compound]] which results in decreased expression of MMP8 mRNA (PMID 19891982)
- [Vehicle Emissions affects the reaction [APOE gene mutant form affects the susceptibility to the compound]] which results in increased expression of EDN1 mRNA (PMID 19891982)
- [Vehicle Emissions affects the reaction [APOE gene mutant form affects the susceptibility to the compound]] which results in increased expression of MMP9 mRNA (PMID 19891982)
- [Vehicle Emissions affects the reaction [APOE gene mutant form affects the susceptibility to the compound]] which results in increased expression of TIMP2 mRNA (PMID 19891982)
- 3,4,3',4'-tetrachlorobiphenyl inhibits the reaction [the compound results in increased expression of APOL7A mRNA] (PMID 19467301)
- [the compound co-treated with Dietary Sucrose] results in increased expression of APOL7A mRNA (PMID 28433925)
- [the compound co-treated with Dietary Sucrose] results in increased expression of APOL7C mRNA (PMID 28433925)
- [the compound co-treated with Dietary Sucrose] results in decreased expression of APOLD1 mRNA (PMID 28433925)
- [the compound co-treated with Dietary Sucrose] results in decreased expression of APOM mRNA (PMID 28433925)
- Rimonabant inhibits the reaction [the compound results in increased expression of APP mRNA] (PMID 19030233)
- 3,4,3',4'-tetrachlorobiphenyl inhibits the reaction [the compound results in increased expression of APTX mRNA] (PMID 19467301)
- 3,4,3',4'-tetrachlorobiphenyl inhibits the reaction [the compound results in increased expression of AQP11 mRNA] (PMID 19467301)
- [the compound co-treated with perfluoro-n-nonanoic acid] results in increased expression of AQP3 mRNA (PMID 33483757)
- 3,4,3',4'-tetrachlorobiphenyl inhibits the reaction [the compound results in increased expression of AQP4 mRNA] (PMID 19467301)
- [decabromobiphenyl ether co-treated with the compound] results in decreased expression of AR mRNA (PMID 30468867)
- [the compound affects the susceptibility to Tetrachlorodibenzodioxin] which results in increased expression of AR mRNA (PMID 28774668)
- [the compound co-treated with Dietary Sucrose] affects the expression of AR mRNA (PMID 30722647)
- [the compound co-treated with Dietary Sucrose] affects the reaction [[bisphenol A co-treated with Diethylhexyl Phthalate co-treated with Tetrachlorodibenzodioxin co-treated with 2,4,5,2',4',5'-hexachlorobiphenyl] affects the expression of AR mRNA] (PMID 30722647)
- [Sucrose co-treated with the compound co-treated with 2,4-Dichlorophenoxyacetic Acid] results in increased expression of AR mRNA (PMID 37516258)
- 1,1-dimethylbutyl-1-deoxy-Delta(9)-THC promotes the reaction [the compound results in increased expression of ARG1 mRNA] (PMID 32949586)
- iodopravadoline inhibits the reaction [1,1-dimethylbutyl-1-deoxy-Delta(9)-THC promotes the reaction [the compound results in increased expression of ARG1 mRNA]] (PMID 32949586)
- [Methionine deficiency co-treated with Choline deficiency co-treated with the compound] affects the expression of ARG1 mRNA (PMID 31678261)
- [mifobate co-treated with Methionine deficiency co-treated with Choline deficiency co-treated with the compound] affects the expression of ARG1 mRNA (PMID 31678261)
- Rimonabant promotes the reaction [the compound results in increased expression of ARG1] (PMID 30910812)
- Rosiglitazone affects the reaction [[Methionine deficiency co-treated with Choline deficiency co-treated with the compound] affects the expression of ARG1 mRNA] (PMID 31678261)
- 3,4,3',4'-tetrachlorobiphenyl inhibits the reaction [the compound results in increased expression of ARHGAP21 mRNA] (PMID 19467301)
- [the compound co-treated with Dietary Sucrose co-treated with 9,10-Dimethyl-1,2-benzanthracene] results in decreased expression of ARHGDIA protein (PMID 39910959)
- Rimonabant inhibits the reaction [the compound results in increased expression of ARHGEF12 mRNA] (PMID 19030233)
- 3,4,3',4'-tetrachlorobiphenyl inhibits the reaction [the compound results in increased expression of ARIH2 mRNA] (PMID 19467301)
- Rimonabant inhibits the reaction [the compound results in increased expression of ARPP19 mRNA] (PMID 19030233)
- 3,4,3',4'-tetrachlorobiphenyl inhibits the reaction [the compound results in increased expression of ARSA mRNA] (PMID 19467301)
- [the compound co-treated with Diethylhexyl Phthalate] results in increased expression of ASCL1 mRNA (PMID 38199361)
- torularhodin inhibits the reaction [the compound results in decreased expression of ASGR1 protein] (PMID 36234935)
- 3,4,3',4'-tetrachlorobiphenyl inhibits the reaction [the compound results in increased expression of ASL mRNA] (PMID 19467301)
- torularhodin inhibits the reaction [the compound results in increased expression of ASL protein] (PMID 36234935)
- [DUSP8 protein affects the susceptibility to the compound] which affects the expression of ATF1 mRNA (PMID 32780722)
- [the compound co-treated with Dietary Sucrose] results in decreased expression of ATF4 mRNA (PMID 28433925)
- [the compound co-treated with Streptozocin] results in increased expression of ATF4 mRNA (PMID 33812996)
- [DUSP8 protein affects the susceptibility to the compound] which affects the expression of ATF4 mRNA (PMID 32780722)
- ginsenoside Rg3 inhibits the reaction [[Streptozocin co-treated with the compound] results in increased expression of ATF4 protein] (PMID 39579577)
- NUS1 protein inhibits the reaction [[the compound co-treated with Streptozocin] results in increased expression of ATF4 mRNA] (PMID 33812996)
- [Streptozocin co-treated with the compound] results in increased expression of ATF4 protein (PMID 39579577)
- 1-(1-methanesulfonylpiperidin-4-yl)-3-(4-trifluoromethoxyphenyl)urea inhibits the reaction [the compound results in increased expression of ATF6 protein] (PMID 23576437)
- [caffeic acid phenethyl ester co-treated with the compound] results in decreased expression of ATF6 mRNA (PMID 28223344)
- [the compound co-treated with Streptozocin] results in increased expression of ATF6 mRNA (PMID 33812996)
- the compound inhibits the reaction [EPHX2 gene mutant form results in decreased phosphorylation of ATF6 protein] (PMID 23576437)
- GW 4064 inhibits the reaction [[caffeic acid phenethyl ester co-treated with the compound] results in decreased expression of ATF6 mRNA] (PMID 28223344)
- [N-palmitoylsphingosine co-treated with the compound] results in increased expression of ATF6 mRNA (PMID 28223344)
- NUS1 protein inhibits the reaction [[the compound co-treated with Streptozocin] results in increased expression of ATF6 mRNA] (PMID 33812996)
- [PTPN1 gene mutant form results in increased susceptibility to the compound] which results in increased cleavage of ATF6 protein (PMID 22509299)

Compound: Dietary Fats (MeSH D004041)
